Text mining of the figure suggests these Homo sapiens genes: NLRP3, NLRP1, IL21, IFNG, CD4, FOXP3, CRP, PER2, IL33

Caption: Comparative molecular mechanisms in the pathogenesis of CD and MIS-C by activating the zonulin pathway, increasing intestinal permeability, hyperinflammation and immune dysregulation (↑ = Increased; ↑↑ = High). (A). The undigested fragments of gluten peptides in the intestinal lamina propria are attacked and deamidated by tTG, then taken up and presented to HLA-DQ2 and DQ8 molecules by DC and via T-helper cells will initiate an adaptive immune response. The gliadin peptides bound to the TLR2 receptors will influence the increase in cytokine production through MYD88, the key protein involved in the release of zonulin after gluten ingestion. The transactivation of zonulin by EGFR through PAR2 stimulates a cascade of biological events that finally will lead to the activation of PKCα-dependent TJs disassembly. Zonulin renders inactive by proteolytic degradation by trypsin IV. Practically, zonulin will weaken the epithelial TJs and increase intestinal permeability. A gluten-specific T-cell response will initiate a cascade of events, followed by the activation of B and plasma B cells, the release of IgA and IgG antibodies (anti-gliadin and anti-tTG), the mucosal inflammation and reshaping, and the initiation of the autoimmune processes. (B). Clinical picture and dramatically altered biological data in MIS-C. (C). Following the ingestion of the SARS-CoV-2 virus and its presence in the lumen of the small intestine, its spike proteins and RNA fractions, in conjunction with the intestinal dysbiosis, bind to TLR receptors and will influence the increase in pro-inflammatory cytokines production through MYD88, and the release of zonulin, exactly as described above in section A. A zonulin-dependent loss of the intestinal mucosal barrier will lead to a “leaky gut” with subsequent trafficking of SARS-CoV-2 antigens into the bloodstream and a dysfunctional immune response, i.e., immune hyperactivation, massive cytokine production (cytokine storm), huge release of antibodies, complement activation, microthrombosis, severe systemic inflammation, capillary leak, endothelial and tissue damage, and finally multiple organ dysfunction (MIS-C). [ was imagined and drawn by L.M.A. using Microsoft Paint 3D (3D Library—Biology: human heart and brain) for Windows 10 and using completely free picture material (human lungs, kidney, intestines, and capillaries clip arts) from SeekPNG.com (accessed on 4 June 2022), for which we are very grateful].
Paper: Celiac Disease and Targeting the Molecular Mechanisms of Autoimmunity in COVID Pandemic. Laura Marinela Ailioaie, et al. Int J Mol Sci. 2022 Jul;23(14):7719. PMC9322892, F2
Pathway figure: Celiac Disease and Targeting the Molecular Mechanisms of Autoimmunity in COVID Pandemic
